Regulon: T-box(Val) regulon
Species: Bacillus halodurans C-125
Database: RegPrecise 3
Biological process: Amino acid metabolism
Effector: Val-tRNA
Regulator family: RF00230
Regulog: T-box(Val) - Bacillales
Regulator type: RNA regulatory element
Size: 1 genes in 1 operons
Method: comparative genomics reconstruction; positions are relative to the first gene's start codon

Regulated operons:
Operon valS
  Element: GTTAAATGCACAGAT... at -287 (score 121.2)
  valS (BH3038): Valyl-tRNA synthetase (EC 6.1.1.9)
